One subsystem of iML1515, a genome-scale metabolic model of Escherichia coli str. K-12 substr. MG1655: 58 reactions and 27 genes.

1. Guanine transport via diffusion (extracellular to periplasm)
   Guanine [extracellular space] <-> Guanine [periplasm]
   Genes: tsx [b0411]
   MetaNetX MNXR100465

2. Inosine transport via diffusion (extracellular to periplasm)
   Inosine [extracellular space] <-> Inosine [periplasm]
   Genes: tsx [b0411]
   MetaNetX MNXR100849

3. Coprogen transport via ton system (extracellular)
   Coprogen [extracellular space] + H+ [periplasm] -> Coprogen [periplasm] + H+ [cytosol]
   Genes: fhuE [b1102] and (tonB [b1252] and exbD [b3005] and exbB [b3006])
   MetaNetX MNXR96875

4. MaltoseMaltotriose transport via diffusion (extracellular to periplasm) irreversible
   Maltose [extracellular space] -> Maltose [periplasm]
   Genes: lamB [b4036]
   Rhea 33173, 33172; MetaNetX MNXR101364

5. Glucose transport via diffusion (extracellular to periplasm)
   D-Glucose [extracellular space] -> D-Glucose [periplasm]
   Genes: lamB [b4036]
   MetaNetX MNXR100188

6. Ferric-dicitrate transport via ton system (extracellular)
   Fe(III)dicitrate [extracellular space] + H+ [periplasm] -> Fe(III)dicitrate [periplasm] + H+ [cytosol]
   Genes: (tonB [b1252] and exbD [b3005] and exbB [b3006]) and fecA [b4291]
   MetaNetX MNXR99509

7. Fe-enterobactin transport via ton system (extracellular)
   Fe-enterobactin [extracellular space] + H+ [periplasm] -> Fe-enterobactin [periplasm] + H+ [cytosol]
   Genes: fepA [b0584] and (tonB [b1252] and exbD [b3005] and exbB [b3006])
   MetaNetX MNXR99549

8. Maltotriose transport via diffusion (extracellular to periplasm) irreversible
   Maltotriose [extracellular space] -> Maltotriose [periplasm]
   Genes: lamB [b4036]
   MetaNetX MNXR101359

9. MaltotetraoseMaltotriose transport via diffusion (extracellular to periplasm) irreversible
   Maltotetraose [extracellular space] -> Maltotetraose [periplasm]
   Genes: lamB [b4036]
   MetaNetX MNXR101361

10. MaltopentaoseMaltotriose transport via diffusion (extracellular to periplasm) irreversible
   Maltopentaose [extracellular space] -> Maltopentaose [periplasm]
   Genes: lamB [b4036]
   MetaNetX MNXR101356

11. Deoxyuridine transport via diffusion (extracellular to periplasm)
   Deoxyuridine [extracellular space] <-> Deoxyuridine [periplasm]
   Genes: tsx [b0411]
   MetaNetX MNXR97819

12. Aerobactin secretion (to extracellular)
   Aerobactin minus Fe3 [periplasm] + H+ [periplasm] -> Aerobactin minus Fe3 [extracellular space] + H+ [cytosol]
   MetaNetX MNXR95929

13. Uridine transport via diffusion (extracellular to periplasm)
   Uridine [extracellular space] <-> Uridine [periplasm]
   Genes: tsx [b0411]
   MetaNetX MNXR105165

14. Protoheme transport irreversible out via diffusion (periplasm to extracellular)
   Protoheme [periplasm] -> Protoheme [extracellular space]
   MetaNetX MNXR102625

15. Fatty acid (dodecanoate) transport via facilitated irreversible diffusion (extracellular to periplasm)
   Dodecanoate (n-C12:0) [extracellular space] -> Dodecanoate (n-C12:0) [periplasm]
   Genes: fadL [b2344]
   MetaNetX MNXR97211

16. Tetradecanoate transport via facilitated irreversible diffusion (extracellular to periplasm)
   Tetradecanoate (n-C14:0) [extracellular space] -> Tetradecanoate (n-C14:0) [periplasm]
   Genes: fadL [b2344]
   MetaNetX MNXR99092

17. Hexadecanoate transport via facilitated irreversible diffusion (extracellular to periplasm)
   Hexadecanoate (n-C16:0) [extracellular space] -> Hexadecanoate (n-C16:0) [periplasm]
   Genes: fadL [b2344]
   Rhea 45257, 45256; MetaNetX MNXR99101

18. Octadecanoate transport via facilitated irreversible diffusion (extracellular to periplasm)
   Octadecanoate (n-C18:0) [extracellular space] -> Octadecanoate (n-C18:0) [periplasm]
   Genes: fadL [b2344]
   Rhea 39807, 39808; MetaNetX MNXR99109

19. Octadecenoate (n-C18:1) transport via facilitated irreversible diffusion (extracellular to periplasm)
   Octadecenoate (n-C18:1) [extracellular space] -> Octadecenoate (n-C18:1) [periplasm]
   Genes: fadL [b2344]
   Rhea 33658, 33655; MetaNetX MNXR99110

20. Ferrichrome transport via ton system (extracellular)
   Ferrichrome [extracellular space] + H+ [periplasm] -> Ferrichrome [periplasm] + H+ [cytosol]
   Genes: (tonB [b1252] and exbD [b3005] and exbB [b3006]) and fhuA [b0150]
   MetaNetX MNXR99537

21. Aerobactin transport via ton system (extracellular)
   Aerobactin [extracellular space] + H+ [periplasm] -> Aerobactin [periplasm] + H+ [cytosol]
   MetaNetX MNXR95930

22. Adenosine transport via diffusion (extracellular to periplasm)
   Adenosine [extracellular space] <-> Adenosine [periplasm]
   Genes: tsx [b0411]
   MetaNetX MNXR95460

23. Fe(III)hydroxamine transport via ton system (extracellular)
   Fe(III)hydroxamate [extracellular space] + H+ [periplasm] -> Fe(III)hydroxamate [periplasm] + H+ [cytosol]
   Genes: (tonB [b1252] and exbD [b3005] and exbB [b3006]) and fhuA [b0150]
   MetaNetX MNXR99521

24. 1,4-alpha-D-glucan transport via diffusion (extracellular to periplasm) irreversible, EC 2.4.1.161
   1,4-alpha-D-glucan [extracellular space] -> 1,4-alpha-D-glucan [periplasm]
   Genes: lamB [b4036]
   MetaNetX MNXR94694

25. Deoxyadenosine transport via diffusion (extracellular to periplasm)
   Deoxyadenosine [extracellular space] <-> Deoxyadenosine [periplasm]
   Genes: tsx [b0411]
   MetaNetX MNXR97081

26. Deoxycytidine transport via diffusion (extracellular to periplasm)
   Deoxycytidine [extracellular space] <-> Deoxycytidine [periplasm]
   Genes: tsx [b0411]
   MetaNetX MNXR97208

27. N-acetylneuraminate transport via diffusion (extracellular to periplasm)
   N-Acetylneuraminate [extracellular space] <-> N-Acetylneuraminate [periplasm]
   Genes: nanC [b4311] or ompF [b0929] or ompC [b2215]
   Rhea 28994, 28993; MetaNetX MNXR95292

28. Copper transport out via proton antiport
   Cu+ [cytosol] + H+ [extracellular space] -> Cu+ [extracellular space] + H+ [cytosol]
   Genes: cusC [b0572] and cusB [b0574] and cusF [b0573] and cusA [b0575]
   MetaNetX MNXR96953

29. Tetradecenoate transport via facilitated irreversible diffusion (extracellular to periplasm)
   Tetradecenoate (n-C14:1) [extracellular space] -> Tetradecenoate (n-C14:1) [periplasm]
   Genes: fadL [b2344]
   MetaNetX MNXR99096

30. Hexadecenoate transport via facilitated irreversible diffusion (extracellular to periplasm)
   Hexadecenoate (n-C16:1) [extracellular space] -> Hexadecenoate (n-C16:1) [periplasm]
   Genes: fadL [b2344]
   MetaNetX MNXR99102

31. Maltohexaose transport via diffusion (extracellular to periplasm) irreversible
   Maltohexaose [extracellular space] -> Maltohexaose [periplasm]
   Genes: lamB [b4036]
   MetaNetX MNXR101354

32. Ferric 2,3-dihydroxybenzoylserine transport via ton system (extracellular)
   Ferric 2,3-dihydroxybenzoylserine [extracellular space] + H+ [periplasm] -> Ferric 2,3-dihydroxybenzoylserine [periplasm] + H+ [cytosol]
   Genes: ((tonB [b1252] and exbD [b3005] and exbB [b3006]) and fiu [b0805]) or ((tonB [b1252] and exbD [b3005] and exbB [b3006]) and cirA [b2155])
   MetaNetX MNXR99512

33. Ferroxamine transport via ton system (extracellular)
   Generic ferrioxamine-Fe-III [extracellular space] + H+ [periplasm] -> Generic ferrioxamine-Fe-III [periplasm] + H+ [cytosol]
   Genes: fhuA [b0150] and (tonB [b1252] and exbD [b3005] and exbB [b3006])
   MetaNetX MNXR143102

34. Myo-inositol phosphate transport via diffusion (extracellular to periplasm)
   Myo-Inositol hexakisphosphate [extracellular space] -> Myo-Inositol hexakisphosphate [periplasm]
   MetaNetX MNXR101585

35. Chloramphenicol transport via TolC system
   Chloramphenicol [periplasm] + H+ [periplasm] -> Chloramphenicol [extracellular space] + H+ [cytosol]
   Genes: (acrA [b0463] and tolC [b3035] and acrD [b2470]) or (acrA [b0463] and tolC [b3035] and acrB [b0462])
   MetaNetX MNXR96809

36. Fusidic acid transport via TolC system
   Fusidic acid [periplasm] + H+ [periplasm] -> Fusidic acid [extracellular space] + H+ [cytosol]
   Genes: (acrA [b0463] and tolC [b3035] and acrB [b0462]) or (acrA [b0463] and tolC [b3035] and acrD [b2470])
   MetaNetX MNXR99718

37. Minocycline transport via TolC system
   H+ [periplasm] + Minocycline [periplasm] -> H+ [cytosol] + Minocycline [extracellular space]
   Genes: (acrA [b0463] and tolC [b3035] and acrD [b2470]) or (acrA [b0463] and tolC [b3035] and acrB [b0462])
   MetaNetX MNXR101583

38. Doxorubicin transport via TolC system
   Doxorubicin [periplasm] + H+ [periplasm] -> Doxorubicin [extracellular space] + H+ [cytosol]
   Genes: (acrA [b0463] and tolC [b3035] and acrB [b0462]) or (acrA [b0463] and tolC [b3035] and acrD [b2470])
   MetaNetX MNXR97761

39. Tetracycline transport via TolC system
   H+ [periplasm] + Tetracycline [periplasm] -> H+ [cytosol] + Tetracycline [extracellular space]
   Genes: (acrA [b0463] and tolC [b3035] and acrD [b2470]) or (acrA [b0463] and tolC [b3035] and acrB [b0462])
   MetaNetX MNXR104977

40. Methane Transport(extracellular via diffusion)
   Methane [extracellular space] <-> Methane [periplasm]

41. 2,3-dihydroxypropane 1-sulfonate transport via diffusion
   2,3-Dihydroxypropane-1-sulfonate [extracellular space] <-> 2,3-Dihydroxypropane-1-sulfonate [periplasm]
   Genes: ompL [b3875]

42. FMN transport, outer membrane
   FMN [periplasm] <-> FMN [extracellular space]
   Genes: ompF [b0929] or phoE [b0241] or ompC [b2215] or ompN [b1377]

43. Cellobiose transport transport via diffusion extracellular to periplasm
   Cellobiose [extracellular space] <-> Cellobiose [periplasm]
   Genes: phoE [b0241] or ompN [b1377] or ompF [b0929] or ompC [b2215]
   MetaNetX MNXR96760

44. FAD transport, outer membrane
   FAD [periplasm] <-> FAD [extracellular space]
   Genes: phoE [b0241] or ompC [b2215] or ompN [b1377] or ompF [b0929]

45. 2-Deoxy-D-glucose transport via diffusion (extracellular)
   2 Deoxy D glucose [extracellular space] <-> 2 Deoxy D glucose [periplasm]
   Genes: ompN [b1377] or phoE [b0241] or ompC [b2215] or ompF [b0929]

46. Sulphoquinovose transport via diffusion
   Sulphoquinovose [extracellular space] <-> Sulphoquinovose [periplasm]
   Genes: ompL [b3875]

47. Cob(1)alamin transport via ton system (extermal)
   Cob(I)alamin [extracellular space] + H+ [periplasm] -> Cob(I)alamin [periplasm] + H+ [cytosol]
   Genes: (tonB [b1252] and exbD [b3005] and exbB [b3006]) and btuB [b3966]
   MetaNetX MNXR96472

48. Cobinamide transport via ton system (extermal)
   Cobinamide [extracellular space] + H+ [periplasm] -> Cobinamide [periplasm] + H+ [cytosol]
   Genes: (tonB [b1252] and exbD [b3005] and exbB [b3006]) and btuB [b3966]
   MetaNetX MNXR96468

49. 1-O-methyl-Beta-D-glucuronate via diffusion (extracellular)
   1-O-methyl-Beta-D-glucuronate [extracellular space] <-> 1-O-methyl-Beta-D-glucuronate [periplasm]
   Genes: ompN [b1377] or phoE [b0241] or ompC [b2215] or ompF [b0929]

50. Ai2 transport, outer membrane
   (2R,4S)-2-methyl-2,3,3,4-tetrahydroxytetrahydrofuran [extracellular space] <-> (2R,4S)-2-methyl-2,3,3,4-tetrahydroxytetrahydrofuran [periplasm]
   Genes: ompC [b2215] or ompF [b0929] or phoE [b0241] or ompN [b1377]

51. Cesium transport via diffusion
   Cesium ion [extracellular space] <-> Cesium ion [periplasm]
   Genes: ompF [b0929] or ompC [b2215] or phoE [b0241] or ompN [b1377]

52. Adenosylcobalimin transport via ton system (extermal)
   Adenosylcobalamin [extracellular space] + H+ [periplasm] -> Adenosylcobalamin [periplasm] + H+ [cytosol]
   Genes: (tonB [b1252] and exbD [b3005] and exbB [b3006]) and btuB [b3966]
   MetaNetX MNXR95472

53. Methylphosphonic acid transport via diffusion (extracellular to periplasm)
   Methylphosphonic acid [extracellular space] <-> Methylphosphonic acid [periplasm]
   Genes: ompF [b0929] or phoE [b0241] or ompC [b2215] or ompN [b1377]

54. P-aminobenzoyl glutamate transport via diffusion (extracellular to periplasm)
   4-aminobenzoyl-glutamate [extracellular space] <-> 4-aminobenzoyl-glutamate [periplasm]
   Genes: phoE [b0241] or ompN [b1377] or ompC [b2215] or ompF [b0929]

55. Rifampin transport via diffusion (extracellular to periplasm)
   Rifampin [extracellular space] <-> Rifampin [periplasm]
   Genes: none (spontaneous)
   Rhea 35234, 35231; MetaNetX MNXR104014

56. Rifampin transport via TolC system
   H+ [periplasm] + Rifampin [periplasm] -> H+ [cytosol] + Rifampin [extracellular space]
   Genes: (acrA [b0463] and tolC [b3035] and acrB [b0462]) or (acrA [b0463] and tolC [b3035] and acrD [b2470])
   MetaNetX MNXR104015

57. Novobiocin transport via TolC system
   H+ [periplasm] + Novobiocin [periplasm] -> H+ [cytosol] + Novobiocin [extracellular space]
   Genes: (acrA [b0463] and tolC [b3035] and acrD [b2470]) or (acrA [b0463] and tolC [b3035] and acrB [b0462])
   MetaNetX MNXR102009

58. Novobiocin transport via diffusion (extracellular to periplasm)
   Novobiocin [extracellular space] <-> Novobiocin [periplasm]
   Genes: none (spontaneous)
   Rhea 35178, 35176; MetaNetX MNXR102008

Genes: tsx, fhuE, tonB, exbD, exbB, lamB, fecA, fepA, fadL, fhuA, nanC, ompF, ompC, cusC, cusB, cusF, cusA, fiu, cirA, acrA, tolC, acrD, acrB, ompL, phoE, ompN, btuB

Subsystem: Transport, Outer Membrane